ornithine metabolism (BRENDA pathway; reactions matched in BKMS-react)

1. L-ornithine = D-ornithine
   enzyme: amino-acid racemase (EC 5.1.1.10) [Escherichia coli K-12 ygeA; Bacillus subtilis subsp. subtilis str. 168 racX]; ornithine racemase (EC 5.1.1.12); lysine racemase (EC 5.1.1.5); arginine racemase (EC 5.1.1.9)
   note: natural substrates
   ids: KEGG R00672; MetaCyc ORNITHINE-RACEMASE-RXN; BRENDA BR165
2. L-ornithine = L-proline + NH3
   enzyme: ornithine cyclodeaminase (EC 4.3.1.12)
   note: natural substrates
   ids: KEGG R00671; MetaCyc ORNITHINE-CYCLODEAMINASE-RXN; SABIO-RK 1051; BRENDA BR3424
3. L-ornithine + NADPH + H+ + O2 = N5-hydroxy-L-ornithine + NADP+ + H2O
   enzyme: L-ornithine N5-monooxygenase (NADPH) (EC 1.14.13.195); L-ornithine N5-monooxygenase [NAD(P)H] (EC 1.14.13.196)
   note: natural substrates
   ids: MetaCyc RXN-11128,RXN-13783; BRENDA BR49228
4. acetyl-CoA + phosphate = CoA + acetyl phosphate
   enzyme: phosphate butyryltransferase (EC 2.3.1.19) [Bacillus subtilis subsp. subtilis str. 168 yqiS]; phosphate propanoyltransferase (EC 2.3.1.222); phosphate acetyltransferase (EC 2.3.1.8) [Escherichia coli K-12 eutD, pta; Bacillus subtilis subsp. subtilis str. 168 pta]
   note: natural substrates
   ids: KEGG R00230; MetaCyc PHOSACETYLTRANS-RXN; SABIO-RK 72; BRENDA BR44082
5. acetyl-CoA + D-alanine = CoA + (2R)-2-amino-4-oxopentanoate
   enzyme: 2-amino-4-oxopentanoate thiolase (EC 2.3.1.263)
   note: natural substrates
   ids: KEGG R00399; MetaCyc AKPTHIOL-RXN; BRENDA BR49308,BS407182
6. ATP + acetate = ADP + acetyl phosphate
   enzyme: acetate kinase (EC 2.7.2.1) [Escherichia coli K-12 ackA, eutP, eutQ; Bacillus subtilis subsp. subtilis str. 168 ackA]; propionate kinase (EC 2.7.2.15) [Escherichia coli K-12 tdcD]; carbamate kinase (EC 2.7.2.2) [Escherichia coli K-12 allK]; phosphoribosylglycinamide formyltransferase 1 (EC 2.1.2.2) [Homo sapiens GART; Mus musculus Gart; Saccharomyces cerevisiae S288C ADE8; Escherichia coli K-12 purN; Arabidopsis thaliana PUR3; Bacillus subtilis subsp. subtilis str. 168 purN]
   note: natural substrates
   ids: KEGG R00315; MetaCyc ACETATEKIN-RXN; SABIO-RK 71; BRENDA BR47820
7. D-ornithine = (2R,4S)-2,4-diaminopentanoate
   enzyme: D-ornithine 4,5-aminomutase (EC 5.4.3.5)
   note: natural substrates
   ids: KEGG R02461; MetaCyc ORNMUTST-RXN; BRENDA BR29
8. (2R,4S)-2,4-diaminopentanoate + H2O + NADP+ = (2R)-2-amino-4-oxopentanoate + NH3 + NADPH + H+
   enzyme: 2,4-diaminopentanoate dehydrogenase (EC 1.4.1.12); 2,4-diaminopentanoate dehydrogenase (NAD+) (EC 1.4.1.26)
   note: R04200 (NAD); natural substrates
   ids: KEGG R04201; MetaCyc 24-DIAMINOPENTANOATE-DEHYDROGENASE-RXN; BRENDA BR36860,BS258906
Gene names in square brackets are Swiss-Prot proteins with that EC number.